EFEMP1 (EGF containing fibulin-like extracellular matrix protein 1)
Signalling relations curated in SPIKE. Organism: Homo sapiens.

Interacts with: SGTA (IP) [PMID 16189514, 16713569]; PDIA3 (IP) [PMID 17170699]; ZHX2 (Y2H) [PMID 12620389]; RERE (IP) [PMID 16713569]; GFI1B (IP) [PMID 16713569]; ARAF (IP) [PMID 12620389, 16713569]; ATN1 (IP) [PMID 16713569]; RAF1 (Y2H) [PMID 17145710]; SMAD4 (IP) [PMID 16713569]